RPL17B (SGD:S000003713)
Organism: Saccharomyces cerevisiae S288C
Type: Gene Ontology causal activity model

Annotated activities:
- RPL17B acts in cytoplasmic translation [PMID 18782943]
- RPL17B acts in cleavage in ITS2 between 5.8S rRNA and LSU-rRNA of tricistronic rRNA transcript (SSU-rRNA, 5.8S rRNA, LSU-rRNA) [PMID 23268442]
- RPL17B has structural constituent of ribosome [PMID 18782943]
Other statements:
- RPL17B (part of cytosolic large ribosomal subunit) [PMID 18782943]
- RPL17B (part of preribosome, large subunit precursor) [PMID 23268442]